B3GNT8: pathway-derived functional interactions
Reactome functional interaction network. Organism: Homo sapiens.

- B3GNT8 acts on [catalysis] MUC1, MUC12, MUC13, MUC15, MUC16, MUC17, MUC19, MUC2, MUC20, MUC21, MUC3A, MUC3B, MUC4, MUC5AC, MUC5B, MUC6, MUC7, MUCL1.